RHEA:12548: xanthoxin dehydrogenase

Enzyme classification: EC 1.1.1.288, xanthoxin dehydrogenase
Equation: 2-cis,4-trans-xanthoxin + NAD(+) = 2-cis-(+)-abscisic aldehyde + NADH + H(+)
Left side:
- 2-cis,4-trans-xanthoxin: CHEBI:32304; formula C15H22O3, charge 0; SMILES CC(=C/C=O)/C=C/[C@@]12O[C@]1(C)C[C@@H](O)CC2(C)C
- NAD(+) [NAD(1−)]: CHEBI:57540; formula C21H26N7O14P2, charge -1; SMILES NC(=O)c1ccc[n+]([C@@H]2O[C@H](COP(=O)([O-])OP(=O)([O-])OC[C@H]3O[C@@H](n4cnc5c(N)ncnc54)[C@H](O)[C@@H]3O)[C@@H](O)[C@H]2O)c1
Right side:
- 2-cis-(+)-abscisic aldehyde [(+)-abscisic aldehyde]: CHEBI:31157; formula C15H20O3, charge 0; SMILES CC1=CC(=O)CC(C)(C)[C@@]1(O)/C=C/C(C)=C\C=O
- NADH [NADH(2−)]: CHEBI:57945; formula C21H27N7O14P2, charge -2; SMILES NC(=O)C1=CN([C@@H]2O[C@H](COP(=O)([O-])OP(=O)([O-])OC[C@H]3O[C@@H](n4cnc5c(N)ncnc54)[C@H](O)[C@@H]3O)[C@@H](O)[C@H]2O)C=CC1
- H(+) [hydron]: CHEBI:15378; formula H, charge 1; SMILES [H+]
Reaction SMILES (left to right): CC(=C/C=O)/C=C/[C@@]12O[C@]1(C)C[C@@H](O)CC2(C)C.NC(=O)C1=CC=C[N+]([C@@H]2O[C@H](COP(=O)([O-])OP(=O)([O-])OC[C@H]3O[C@@H](N4C=NC5=C4N=CN=C5N)[C@H](O)[C@@H]3O)[C@@H](O)[C@H]2O)=C1>>[H]C(=O)/C=C(C)\C=C\[C@@]1(O)C(C)=CC(=O)CC1(C)C.NC(=O)C1=CN([C@@H]2O[C@H](COP(=O)([O-])OP(=O)([O-])OC[C@H]3O[C@@H](N4C=NC5=C4N=CN=C5N)[C@H](O)[C@@H]3O)[C@@H](O)[C@H]2O)C=CC1.[H+]
Status: approved, chemically balanced.
Gene Ontology function: GO:0010301 xanthoxin dehydrogenase (NAD+) activity
Cross-references: MetaCyc 1.1.1.288-RXN; KEGG R06954

Enzymes curated in Swiss-Prot (1 proteins, 1 organisms):
- Arabidopsis thaliana (Mouse-ear cress): ABA2, Xanthoxin dehydrogenase (Q9C826; physiological direction left-to-right; experimental; PMID:12172025)

Literature: PMID:12172025
